enabled by lpar2a Drer
Organism: Danio rerio
Type: Gene Ontology causal activity model
Gene products: lpar2a

Activities:
1. activity of lpar2a [PMID 29239275]
   is causally upstream of or within thrombocyte differentiation [PMID 29239275]